EC 2.7.11.1: non-specific serine/threonine protein kinase (BRENDA) (part 25 of 28)

Protein in Streptococcus pneumoniae: studied in [Novakova 2005]; gene stkP [Pallova 2007, Saskova 2007]
Natural substrates and products in Streptococcus pneumoniae: protein kinase StkP and Mn2+-dependent cytosolic protein phosphatase PhpP act as a functional pair in vivo [Novakova 2005]; the eukaryotic-type serine/threonine protein kinase StkP is a global regulator of gene expression in Streptococcus pneumoniae, and is important for the resistance of the organism to various stress conditions, StkP positively controls the transcription of a set of genes encoding functions involved in cell wall metabolism, pyrimidine biosynthesis, DNA repair, iron uptake, and oxidative stress response, overview [Saskova 2007]
Substrates and products in Streptococcus pneumoniae: ATP + phosphoglucosamine mutase -> ADP + phosphorylated phosphoglucosamine mutase [Novakova 2005]; StkP performs autophosphorylation, StkP is dephosphorylated by PhpP, a PP2C-type protein phosphatase [Novakova 2005]; StkP performs autophosphorylation [Pallova 2007]
Cofactors in Streptococcus pneumoniae: ATP [Novakova 2005, Pallova 2007]
Metals and ions in Streptococcus pneumoniae: Mg2+ [Novakova 2005, Pallova 2007]; Mn2+ (preferred cation, StkP) [Novakova 2005]
Inhibitors (-) in Streptococcus pneumoniae: staurosporine [Novakova 2005]
Localisation in Streptococcus pneumoniae: membrane [Novakova 2005]; membrane (membrane anchored kinase domain) [Pallova 2007]; subcellular localization of different epitope labeled forms of StkP, overview [Pallova 2007]
Post-translational modification in Streptococcus pneumoniae: phosphoprotein (StkP performs autophosphorylation) [Novakova 2005, Pallova 2007]
Variants in Streptococcus pneumoniae: K42R (site-directed mutagenesis, mutant StkP activity is reduced by 87% compared to the wild-type enzyme) [Novakova 2005]; deletion of the extracellular domain of StkP negatively affects the stability of a core kinase domain [Pallova 2007]; comparison of the whole-genome expression profiles of the wild-type strain and DELTAstkP mutant strain, constructed by deletion of the stkP gene, by microarray technology, the competence regulon is deregulated, inactivation of stkP leads to overexpression of competence genes, mutant phenotype, overview [Saskova 2007]
Subunits in Streptococcus pneumoniae: dimer (homodimerization in vivo, recombinant enzyme) [Pallova 2007]
Molecular weight in Streptococcus pneumoniae: 202000 Da (recombinant phosphorylated, full-length enzyme, native PAGE) [Pallova 2007]
pH optimum in Streptococcus pneumoniae: 7.5 (assay at) [Pallova 2007]
pH range in Streptococcus pneumoniae: 3-9 (StkP) [Novakova 2005]
Temperature optimum in Streptococcus pneumoniae: 22 °C (assay at room temperature) [Pallova 2007]
Stability in Streptococcus pneumoniae: the extracellular domain of StkP is required for the stability of a core kinase domain, while the membrane-anchored kinase domain and the full-length form of StkP are stable and capable of autophosphorylation [Pallova 2007]
Cloning in Streptococcus pneumoniae: expression of His-tagged StkP and of GST-fusion StkP in Escherichia coli strain BL21(DE3) [Novakova 2005]; expression of full-length and truncated StkP forms in Escherichia coli, overview [Pallova 2007]; gene stkP, wild-type and mutant expression analysis, analysis of expression of the competence regulon, quantitative RT-PCR and microarray method, overview [Saskova 2007]
Purification in Streptococcus pneumoniae: recombinant GST-fusion StkP from Escherichia coli strain BL21(DE3) by glutathione affinity chromatography, the GST-tag is cleaved off by factor Xa, no binding of His-tagged recombinant enzyme to a nickel chelating matrix can be achieved [Novakova 2005]
Names used in Streptococcus pneumoniae: Ser/Thr protein kinase [Novakova 2005, Pallova 2007]; serine/threonine protein kinase [Novakova 2005]; StpK [Novakova 2005]; eukaryotic-type serine/threonine protein kinase [Pallova 2007]; StkP [Pallova 2007, Saskova 2007]

Protein in Caenorhabditis elegans: unc-51 (Q23023) [Ogura 1994]; kin-3 (P18334) (alpha-chain) [Hu 1990]; at least 3 different isozymes PKNalpha/PKN-1/PAK-1, PKNbeta, and PRK2/PKNgamma/PAK-2 [Mukai 2003]
Reaction and mechanism in Caenorhabditis elegans: ATP + a [protein]-(L-serine/L-threonine) = ADP + a [protein]-(L-serine/L-threonine) phosphate (catalytic mechanism and regulation of PKN) [Mukai 2003]
Natural substrates and products in Caenorhabditis elegans: protein phosphorylation by the unc-51 product is important for axonal elongation and possibly for axonal guidance [Ogura 1994]; translational and/or post-translational mechanisms play an important role in the developmental regulation of casein kinase II activity [Hu 1990]; regulation mechanism and biological function of PKN [Mukai 2003]
Substrates and products in Caenorhabditis elegans: casein + ATP -> phosphorylated casein + ADP [Hu 1990]; casein + GTP -> phosphorylated casein + GDP [Hu 1990]; enzyme undergoes autophosphorylation [Hu 1990]; enzyme performs autophosphorylation, PKN binds several associated proteins via its ACC domain [Mukai 2003]
Cofactors in Caenorhabditis elegans: ATP [Mukai 2003]
Activators (+) in Caenorhabditis elegans: arachidonic acid (activates in vitro, binds at the autoinhibitory site at the C-terminal C2-domain) [Mukai 2003]; phosphorylation of PKN is required for full activation [Mukai 2003]; Rho (small GTPase, binds and activates PKN) [Mukai 2003]
Inhibitors (-) in Caenorhabditis elegans: heparin [Hu 1990]; PKN possesses an autoinhibitory site at the C-terminal C2 domain, which also binds activating arachidonic acid [Mukai 2003]
Localisation in Caenorhabditis elegans: cytosol [Hu 1990]
Source tissue in Caenorhabditis elegans: neuron [Ogura 1994]; embryo [Hu 1990]; larva [Hu 1990]; isozymes show different tissue distribution [Mukai 2003]
Post-translational modification in Caenorhabditis elegans: phosphoprotein (phosphorylation is required for full activation) [Mukai 2003]
Subunits in Caenorhabditis elegans: x * 29000 + x * 42000 [Hu 1990]; isozyme structure analysis, PKN kinase contains a catalytic domain homologous to that of protein kinase C, as well as a unique regulatory region containing antiparallel coiled-coil domain, the ACC domain, and an autoinhibitory C2 domain binding activators [Mukai 2003]
Molecular weight in Caenorhabditis elegans: 29000 Da (x * 29000 + x * 42000) [Hu 1990]; 42000 Da (x * 29000 + x * 42000) [Hu 1990]
Names used in Caenorhabditis elegans: serine/threonine-protein kinase unc-51 [Ogura 1994]; casein kinase II [Hu 1990]; PKN belongs to the AGC subfamily of protein kinases [Mukai 2003]; PKN [Mukai 2003]

Protein in Synechocystis sp.: strain PCC 6803, gene spkA [Panichkin 2006]; spkD (P54735), spkE (P73515), spkB (P74297) [Zorina 2014a]; spkE (P73515) (strain GS) [Zorina 2014b]
Natural substrates and products in Synechocystis sp.: SpkA is a regulator of expression of three putative pilA operons, formation of thick pili, and cell motility, DNA microarray and electron microscopy analysis, overview [Panichkin 2006]; ATP + a protein -> ADP + a phosphoprotein [Zorina 2014a]
Substrates and products in Synechocystis sp.: ATP + GroES protein -> ADP + phosphorylated GroES protein [Zorina 2014a]; ATP + histone H1 -> ADP + phosphorylated histone H1 [Zorina 2014a]; ATP + myelin basic protein -> ADP + phosphorylated myelin basic protein [Zorina 2014a]; ATP + histone H1 -> ADP + phospho-histone H1 [Zorina 2014b]; recombinant GST-tagged SpkE does not display autophosphorylation activity, but is enzymatically active toward exogenous substrates. Recombinant GroES and myelin basic protein are no substrates for SpkE [Zorina 2014b]
Function in Synechocystis sp.: malfunction (induction of ndhD2 transcription is dramatically decreased in the DELTASpk? mutant in both normal growth conditions and in stress. The decrease is significant in comparisons with wild-type GS cells and the cold stress sensor-defective Hik33 mutant. Transcription of gene crhR in the DELTASpkE mutant is somewhat lower than in wild-type cells in both optimal conditions and stress. The crhR transcription level in the DELTASpkE mutant is comparable with or slightly lower than in the DELTAHik33 mutant. Since crhR is partly controlled by Hik33, the finding may indirectly implicate SpkE in regulating crhR transcription. Transcription of desB is partly controlled by Hik33. desB mRNA accumulation in cold stress depends on the function of spkB, spkD, and spkE. The desB mRNA levels in the corresponding mutants are lower than in wild-type cells, comparable with or somewhat lower than in the DELTAHik33 mutant. Hik33 and SpkE act together to regulate desB expression. The transcription profile of the cold stress response genes in the SpkE mutant is similar to that of the Hik33 mutant) [Zorina 2014b]; physiological function (SpkE is a functionally active protein kinase and utilizes basic cell proteins as preferential substrates. SpkE may act as an additional regulator of ndhD2 expression. The functional enzyme SpkE proves essential for phosphorylation of proteins with 50-75 kDa, and pI 5.6-5.8. SpkE may modify different isoforms of one protein. The enzyme SpkE is involved in transcriptional regulation during cold stress. None of the STPKs possessing transmembrane domains is involved in regulating the expression of the cold-inducible genes hliB, hliC, ndhD2, rbpA, and crhR, while enzymes SpkB, SpkD, SpkE, and SpkG act as possible regulators of the cold stress response occurring at the transcriptional level) [Zorina 2014b]
Localisation in Synechocystis sp.: SpkE does not possess transmembrane domains [Zorina 2014b]; soluble [Zorina 2014b]
Post-translational modification in Synechocystis sp.: SpkE activation does not seem to require phosphorylation of the enzyme [Zorina 2014b]
Variants in Synechocystis sp.: changes, increase or decrease, in gene expression of genes pilA5, pilA6, pilA1, pilA2, pilA10, pilA9, and pilA11 induced by mutation of the spkA, overview [Panichkin 2006]; construction of a SpkE knockout DELTASpkE mutant strain, polypeptide profile and phosphorylation of individual proteins in the wild-type strain and the DELTASpkE mutant, phenotype, overview. The DELTASpkE protein pattern lacks several protein groups, including proteins of 65-75 kDa with pI 5.0-5.1, proteins of 65-75 kDa and a pI of about 5.3, and proteins of 45-50 kDa with pI 5.5 [Zorina 2014b]
Cloning in Synechocystis sp.: gene spkA, expression analysis [Panichkin 2006]; expressed in Escherichia coli Rosetta (DE3 pLysS) cells [Zorina 2014a]; gene slr1443, cloning by RT-PCR, recombinant expression of N-terminally GST-tagged in Escherichia coli strain Rosetta (DE3 pLysS) [Zorina 2014b]
Purification in Synechocystis sp.: NAP-5 column chromatography [Zorina 2014a]
Names used in Synechocystis sp.: SpkA [Panichkin 2006]; serine/threonine protein kinase [Zorina 2014a]; SpkB [Zorina 2014a]; SpkD [Zorina 2014a]; SpkE [Zorina 2014a, Zorina 2014b]; SpkG [Zorina 2014a]; StpK [Zorina 2014a]; serine/threonine-protein kinase-like protein E [Zorina 2014b]; slr1443 [Zorina 2014b]

Protein in Bacillus subtilis: studied in [Bidnenko 2013a, Bidnenko 2013b]
Natural substrates and products in Bacillus subtilis: ATP + -> ADP + phosphorylated DNA-recombinase RecA (phosphorylation at serine 2) [Bidnenko 2013a]; ATP + DNA-recombinase RecA -> ADP + phospho-DNA-recombinase RecA (phosphorylation at Ser2 by YabT) [Bidnenko 2013b]
Substrates and products in Bacillus subtilis: ATP + DNA-recombinase RecA -> ADP + phospho-DNA-recombinase RecA (phosphorylation at Ser2 by YabT, recombinant N- or C-terminally His6-tagged substrate) [Bidnenko 2013b]; YabT can autophosphorylate in the absence of DNA, but the presence of either dsDNA or ssDNA enhanced the phosphorylation activity of YabT significantly [Bidnenko 2013b]
Cofactors in Bacillus subtilis: ATP [Bidnenko 2013b]
Metals and ions in Bacillus subtilis: Mg2+ (required) [Bidnenko 2013b]
Activators (+) in Bacillus subtilis: DNA (YabT possesses a DNA-binding motif essential for its activation: in the cytosolic part of YabT, partially overlapping with the catalytic domain, there is a region rich in lysine and arginine residues stretching from residues 230-315, which forms the DNA binding site. The entire region of amino acid residues 230-315 is required for DNA binding. YabT is capable of binding both ssDNA and dsDNA, binding of ssDNA seems to be more efficient. YabT binding of DNA is not sequence specific, and can be achieved with DNA fragments with minimal length of 15 bases. Also the activation of YabT is more efficient with ssDNA) [Bidnenko 2013b]
Function in Bacillus subtilis: malfunction (cells devoid of YabT sporulate more slowly and exhibit reduced resistance to DNA damage during sporulation) [Bidnenko 2013a]; physiological function (the enzyme is involved in spore development via phosphorylation of DNA-recombinase RecA) [Bidnenko 2013a]; evolution (YabT is a serine/threonine kinase of the superfamily of Hanks-type protein kinases, although YabT architecture is unusual for a Hanks-type kinase. YabT is capable of trans molecular autophosphorylation like its homologues, but this reaction does not require DNA. During spore development, before the septum is sealed, one copy of the chromosome has to go through and enter the spore. There it can encounter YabT, and this encounter can presumably activate the YabT kinase function) [Bidnenko 2013b]; malfunction (cells devoid of YabT sporulate more slowly and exhibit reduced resistance to DNA damage during sporulation compared to wild-type. A non-phosphorylatable mutant of substrate DNA-recombinase RecA exhibits the same phenotype as the DELTAyabT mutant, and a phosphomimetic mutant of RecA complements DELTAyabT, suggesting that YabT acts via RecA phosphorylation in vivo. Enzyme mutant YabTDELTA1 containing residues 1-284, and thus preserves the entire kinase domain, but it missing the positively-charged residues 285-315, is severely impaired in DNA binding. Enzyme mutant YabTDELTA2 contains the residues 1-230, thus being devoid of the entire region of positively charged residues, but it also inevitably lacks a part of the kinase domain (residues 231-284) leading to loss of the ability to bind DNA and all autokinase activity, irrespective of presence of DNA. Loss of YabT leads to increased sensitivity to DNA damage during spore development) [Bidnenko 2013b]; YabT possesses a DNA-binding motif essential for its activation [Bidnenko 2013b]; physiological function (Bacillus subtilis serine/threonine protein kinase YabT is involved in spore development via phosphorylation of a bacterial recombinase, YabT acts via DNA-recombinase RecA phosphorylation in vivo. During spore development, phosphorylation facilitates the formation of transient and mobile RecA foci that exhibit a scanning-like movement associated to the nucleoid in the mother cell. persistent RecA foci, which presumably coincide with irreparable lesions, are mutually exclusive with the completion of spore morphogenesis. RecA transient, mobile focus is associated with the chromosome during spore development) [Bidnenko 2013b]
Localisation in Bacillus subtilis: membrane [Bidnenko 2013a]; chromosome [Bidnenko 2013b]; membrane (YabT is a putative transmembrane kinase that lacks the canonical extracellular signal receptor domain. In vivo YabT is expressed during sporulation and localizes to the asymmetric septum. Septal localization of YabT is growth stage specific, its enrichment at the septum occurs specifically during sporulation, and requires the putative transmembrane domain of YabT) [Bidnenko 2013b]
Source tissue in Bacillus subtilis: in vivo YabT is expressed during sporulation and localizes to the asymmetric septum [Bidnenko 2013b]; spore [Bidnenko 2013b]
Post-translational modification in Bacillus subtilis: phosphoprotein (YabT performs autophosphorylation) [Bidnenko 2013b]
Variants in Bacillus subtilis: K55D (inactive) [Bidnenko 2013a]; K55D (site-directed mutagenesis of the catalytic Lys residue, inactive mutant) [Bidnenko 2013b]; enzyme mutant YabTDELTA1 containing residues 1-284, and thus preserves the entire kinase domain, but it missing the positively-charged residues 285-315, is severely impaired in DNA binding. Enzyme mutant YabTDELTA2 contains the residues 1-230, thus being devoid of the entire region of positively charged residues, but it also inevitably lacks a part of the kinase domain (residues 231-284) leading to loss of the ability to bind DNA and all autokinase activity, irrespective of presence of DNA. Phenotypes of DELTAyabT and recA point-mutants during sporulation, overview [Bidnenko 2013b]
Subunits in Bacillus subtilis: YabT possesses the catalytic domain followed by a putative transmembrane helix, but lacks the external sensing domain, and YabT is a putative transmembrane kinase that lacks the canonical extracellular signal receptor domain. In the cytosolic part of YabT, partially overlapping with the catalytic domain, there is a region rich in lysine and arginine residues stretching from residues 230-315, which forms the DNA binding site [Bidnenko 2013b]
Names used in Bacillus subtilis: serine/threonine protein kinase [Bidnenko 2013a]; YabT [Bidnenko 2013a, Bidnenko 2013b]

Protein in Oncorhynchus mykiss: rainbow trout [Jergil 1974, Jergil 1970]
Substrates and products in Oncorhynchus mykiss: ATP + protamine -> ADP + O-phosphoprotamine [Jergil 1974]; ATP + casein -> ? (poor substrate) [Jergil 1970]; ATP + histone fraction II -> ? (slightly lysine-rich, from trout testes) [Jergil 1970]; ATP + protamine -> ADP + O-phosphoprotamine (preferred substrate) [Jergil 1970]; ATP + protamine -> ADP + O-phosphoprotamine (transfers terminal phosphoryl group from ATP into O-phosphoseryl linkages in the acceptor molecule) [Jergil 1970]; ATP + protamine -> ADP + O-phosphoprotamine (no substrates are GTP) [Jergil 1970]; ATP + protamine -> ADP + O-phosphoprotamine (no substrates are GTP or UTP) [Jergil 1970]; ATP + protamine -> ADP + O-phosphoprotamine (phosphorylates histone fraction I (lysine-rich) and histone fractions III and IV (arginine-rich), from trout testes) [Jergil 1970]
Metals and ions in Oncorhynchus mykiss: Co2+ (not) [Jergil 1970]; high ionic strength (activation, e.g. NaCl, NH4Cl, KCl, sodium acetate, essential for maximal phosphate incorporation with protamine as substrate, histone phosphorylation is suppressed) [Jergil 1970]; Mg2+ (requirement) [Jergil 1970]; Mn2+ (can replace Mg2+ with 8% efficiency) [Jergil 1970]; no activation by Ca2+ or Zn2+ [Jergil 1970]
Activators (+) in Oncorhynchus mykiss: 2-mercaptoethanol (activation, can replace DTT) [Jergil 1970]; 3',5'-AMP [Jergil 1970]
Specific activity in Oncorhynchus mykiss: 0.07 µmol/min/mg [Jergil 1970]
Source tissue in Oncorhynchus mykiss: testis [Jergil 1970]
pH optimum in Oncorhynchus mykiss: 7.8-8 (at high salt concentration) [Jergil 1970]
pH range in Oncorhynchus mykiss: 6.4-8.6 (about half-maximal activity at pH 6.4 and about 65% of maximal activity at pH 8.6, at high salt concentration) [Jergil 1970]
Temperature optimum in Oncorhynchus mykiss: 20 °C (assay at) [Jergil 1970]
Stability in Oncorhynchus mykiss: freeze-thawing inactivates [Jergil 1970]
Storage in Oncorhynchus mykiss: 0-4°C, partially purified preparation, several weeks [Jergil 1970]
Purification in Oncorhynchus mykiss: cAMP-Sepharose affinity chromatography [Jergil 1974]; partial [Jergil 1970]

Protein in Corynebacterium glutamicum: A0A160PV21, Cgl2751 (Q8NM29), pknA (Q8NU97), pknB (Q8NU98) [Fiuza 2008]
Substrates and products in Corynebacterium glutamicum: ATP + OdhI -> ADP + phosphorylated-OdhI (following phosphorylation by PknA, PknG can transphosphorylate its specific substrate 2-oxoglutarate dehydrogenase inhibitor protein (OdhI) in vitro) [Fiuza 2008]; ATP + PknG -> ADP + phosphorylated-PknG (activation of PknG is part of a phosphorylation cascade mechanism that relies on PknA activity) [Fiuza 2008]
Activators (+) in Corynebacterium glutamicum: PknA (activation of PknG is part of a phosphorylation cascade mechanism that relies on PknA activity) [Fiuza 2008]
Post-translational modification in Corynebacterium glutamicum: phosphoprotein (enzyme does not possess autokinase activity. Phosphorylated residues by PknA: Thr451, Thr787) [Fiuza 2008]; phosphoprotein (enzyme possesses autokinase activity. Phosphorylated residues: Thr123, Thr304, Thr308, Thr309, Thr382, Ser384, Ser387, Thr392) [Fiuza 2008]; phosphoprotein (enzyme possesses autokinase activity. Phosphorylated residues: Thr169, Thr306, Thr310) [Fiuza 2008]; phosphoprotein (enzyme possesses autokinase activity. Phosphorylated resiudes: Thr179, Thr181, Ser228, Ser229, Ser231, Thr292, Thr298, Thr319, Thr321) [Fiuza 2008]
Variants in Corynebacterium glutamicum: conditional mutants of pknA or pknB are created, leading to partial depletion of PknA or PknB. This results in elongated cells, indicative of a cell division defect. Moreover, overexpression of PknA or PknB in Corynebacterium glutamicum results in a lack of apical growth and therefore a coccoid-like morphology [Fiuza 2008]; disruption of either pknL or pknG results in viable mutants presenting a typical cell morphology and growth rate [Fiuza 2008]; null mutant can not be generated, indicating that PknA gene is essential [Fiuza 2008]; null mutant can not be generated, indicating that PknB gene is essential [Fiuza 2008]
pH optimum in Corynebacterium glutamicum: 7 (assay at) [Fiuza 2008]
Temperature optimum in Corynebacterium glutamicum: 37 °C (assay at) [Fiuza 2008]
Cloning in Corynebacterium glutamicum: expressed in Escherichia coli [Fiuza 2008]
Application in Corynebacterium glutamicum: molecular biology (pknA and pknB are key players in signal transduction pathways for the regulation of the cell shape and both are essential for sustaining corynebacterial growth) [Fiuza 2008]
Names used in Corynebacterium glutamicum: PknA [Fiuza 2008]; PknB [Fiuza 2008]; PknG [Fiuza 2008]; PknL [Fiuza 2008]; serine/threonine protein kinase [Fiuza 2008]; StpK [Fiuza 2008]

Protein in Klebsiella pneumoniae: gene kpnK or KPN_04169 [Srinivasan 2012]
Natural substrates and products in Klebsiella pneumoniae: KpnK specifically phosphorylates serine and threonine residues, and KpnK shows autophosphorylation activity [Srinivasan 2012]
Substrates and products in Klebsiella pneumoniae: ATP + chicken basic protein -> ADP + phosphorylated chicken basic protein [Srinivasan 2012]
Cofactors in Klebsiella pneumoniae: ATP [Srinivasan 2012]
Metals and ions in Klebsiella pneumoniae: Ca2+ (low activity, can only partly substitute for Mn2+) [Srinivasan 2012]; Mn2+ (enzyme KpnK is dependent on Mn2+) [Srinivasan 2012]; no activity with Zn2+, Ni2+, and Mg2+ [Srinivasan 2012]
Function in Klebsiella pneumoniae: malfunction (the DkpnK mutant exhibits higher sensitivity to gastrointestinal and oxidative stresses. Deletion of kpnK result in a two to threefold increased susceptibility towards imipenem, cefepime, ceftriaxone and ceftazidime, gene kpnK participates in antibiotic resistance. Deletion of gene kpnK influences active efflux in Klebsiella pneumoniae. The downregulation of the MDR efflux pumps might be the molecular mechanism underlying the sensitivity of kpnK mutant to hydrophobic agents) [Srinivasan 2012]; physiological function (involvement of ESTK in regulating bacterial physiology, stress response and drug resistance. Roles of gene kpnK in oxidative and nitrosative stress tolerance and in other stress-associated challenge, overview. Additional regulatory role of KpnK on MDR efflux pumps) [Srinivasan 2012]
Expression in Klebsiella pneumoniae: up-regulated (gene knpK is induced by oxidative and nitrosative stress and other stress-associated challenge, overview) [Srinivasan 2012]
Localisation in Klebsiella pneumoniae: soluble (the enzyme is a soluble protein with no transmembrane domains) [Srinivasan 2012]
Variants in Klebsiella pneumoniae: construction of the kpnK deletion mutant in strain MGH78578 [Srinivasan 2012]
pH optimum in Klebsiella pneumoniae: 7.5 [Srinivasan 2012]
pH range in Klebsiella pneumoniae: 7-7.5 (narrow activity range) [Srinivasan 2012]
Temperature optimum in Klebsiella pneumoniae: 37 °C [Srinivasan 2012]
Temperature range in Klebsiella pneumoniae: 25-70 °C (activity range) [Srinivasan 2012]
Cloning in Klebsiella pneumoniae: gene kpnK, quantitative real-time RT-PCR expression analysis of wild-type and mutant enzymes, recombinant expression in Escherichia coli strain BL21(DE3) [Srinivasan 2012]
Purification in Klebsiella pneumoniae: recombinant KpnK from Escherichia coli strain BL21(DE3) [Srinivasan 2012]
Names used in Klebsiella pneumoniae: ESTK [Srinivasan 2012]; eukaryotic-like serine/threonine kinase [Srinivasan 2012]; KpnK [Srinivasan 2012]; Ser/Thr kinase [Srinivasan 2012]

Protein in Bacillus anthracis: studied in [Shakir 2010]
Substrates and products in Bacillus anthracis: ATP + myelin basic protein -> ADP + phosphorylated myelin basic protein [Shakir 2010]
Cofactors in Bacillus anthracis: ATP [Shakir 2010]
Metals and ions in Bacillus anthracis: Mn2+ (activates) [Shakir 2010]
Function in Bacillus anthracis: malfunction (Bacillus anthracis STPK101, a null mutant lacking serine/threonine phosphatase, BA-Stp1, EC 3.1.3.16, and serine/threonine kinase, BA-Stk1, is impaired in its ability to survive within macrophages, and this correlates with an observed reduction in virulence in a mouse model of pulmonary anthrax) [Shakir 2010]; metabolism (regulatory interactions of a serine/threonine phosphatase, BA-Stp1, EC 3.1.3.16, and serine/threonine kinase, BA-Stk1, pair in Bacillus anthracis: dephosphorylation of BA-Stk1 by BA-Stp1 alters the BA-Stk1 kinase activity) [Shakir 2010]
Source tissue in Bacillus anthracis: the bacteria are propagated in Abelson murine leukemia virus-transformed murine macrophages derived from ascites of BALB/c mice [Shakir 2010]
Post-translational modification in Bacillus anthracis: phosphoprotein (three phosphorylated residues, T165, S173, and S214, dephosphorylation of the regulatory sites by the endogenous serine/threonine phosphatase BA-Stp1 reduces the enzyme kinase activity. Phospshorylated T165 and S173 are necessary for optimal substrate phosphorylation, while phosphorylated S214 is necessary for complete ATP hydrolysis, autophosphorylation, and substrate phosphorylation) [Shakir 2010]
Variants in Bacillus anthracis: S173A (site-directed mutagenesis of a phosphorylation site, the mutant shows 40% reduced ATP hydrolysis and almost completely reduced phosphorylation activity compared to the wild-type enzyme) [Shakir 2010]; S173D (site-directed mutagenesis of a phosphorylation site, the mutant shows 55% increased ATP hydrolysis and almost completely reduced phosphorylation activity compared to the wild-type enzyme) [Shakir 2010]; S214A (site-directed mutagenesis of a phosphorylation site, the mutant shows 40% reduced ATP hydrolysis and 70% reduced phosphorylation activity compared to the wild-type enzyme) [Shakir 2010]; S214D (site-directed mutagenesis of a phosphorylation site, the mutant shows 5% increased ATP hydrolysis and 20% increased phosphorylation activity compared to the wild-type enzyme) [Shakir 2010]; T165A (site-directed mutagenesis of a phosphorylation site, the mutant shows 10% reduced ATP hydrolysis and 80% reduced phosphorylation activity compared to the wild-type enzyme) [Shakir 2010]; T165D (site-directed mutagenesis of a phosphorylation site, the mutant shows 14% reduced ATP hydrolysis and 80% reduced phosphorylation activity compared to the wild-type enzyme) [Shakir 2010]; T290A (site-directed mutagenesis of a phosphorylation site, the mutant shows 5% increased ATP hydrolysis and 20% reduced phosphorylation activity compared to the wild-type enzyme) [Shakir 2010]; T290D (site-directed mutagenesis of a phosphorylation site, the mutant shows 15% increased ATP hydrolysis and slightly reduced phosphorylation activity compared to the wild-type enzyme) [Shakir 2010]
pH optimum in Bacillus anthracis: 7.2 (assay at) [Shakir 2010]
Temperature optimum in Bacillus anthracis: 37 °C (assay at) [Shakir 2010]
Cloning in Bacillus anthracis: expression of His-tagged wild-type and mutant BA-Stk1cats in Escherichia coli strain BL21(DE3), subcloning in Escherichia coli strain JM109 [Shakir 2010]
Purification in Bacillus anthracis: recombinant His-tagged wild-type and mutant BA-Stk1cats from Escherichia coli strain BL21(DE3) [Shakir 2010]
Names used in Bacillus anthracis: BA-Stk1 [Shakir 2010]; serine/threonine kinase [Shakir 2010]

References:
[Ogura 1994] Ogura, K.; Wicky, C.; Magnenat, L.; Tobler, H.; Mori, I.; Muller, F.; Ohshima, Y. Caenorhabditis elegans unc-51 gene required for axonal elongation encodes a novel serine/threonine kinase (1994), Genes Dev., 8, 2389-2400.
[Hu 1990] Hu, E.; Rubin, C.S. Casein kinase II from Caenorhabditis elegans. Properties and developmental regulation of the enzyme; cloning and sequence analyses of cDNA and the gene for the catalytic subunit (1990), J. Biol. Chem., 265, 5072-5080.
[Jergil 1974] Jergil, B.; Mosbach, K. Cyclic AMP: purification of protamine kinase (1974), Methods Enzymol., 34, 261-264.
[Jergil 1970] Jergil, B.; Dixon, G.H. Protamine kinase from rainbow trout testis. Partial purification and characterization (1970), J. Biol. Chem., 245, 425-434.
[Novakova 2005] Novakova, L.; Saskova, L.; Pallova, P.; Janecek, J.; Novotna, J.; Ulrych, A.; Echenique, J.; Trombe, M.C.; Branny, P. Characterization of a eukaryotic type serine/threonine protein kinase and protein phosphatase of Streptococcus pneumoniae and identification of kinase substrates (2005), FEBS J., 272, 1243-1254.
[Mukai 2003] Mukai, H. The structure and function of PKN, a protein kinase having a catalytic domain homologous to that of PKC (2003), J. Biochem., 133, 17-27.
[Pallova 2007] Pallova, P.; Hercik, K.; Saskova, L.; Novakova, L.; Branny, P. A eukaryotic-type serine/threonine protein kinase StkP of Streptococcus pneumoniae acts as a dimer in vivo (2007), Biochem. Biophys. Res. Commun., 355, 526-530.
[Panichkin 2006] Panichkin, V.B.; Arakawa-Kobayashi, S.; Kanaseki, T.; Suzuki, I.; Los, D.A.; Shestakov, S.V.; Murata, N. Serine/threonine protein kinase SpkA in Synechocystis sp. strain PCC 6803 is a regulator of expression of three putative pilA operons, formation of thick pili, and cell motility (2006), J. Bacteriol., 188, 7696-7699.
[Saskova 2007] Saskova, L.; Novakova, L.; Basler, M.; Branny, P. Eukaryotic-type serine/threonine protein kinase StkP is a global regulator of gene expression in Streptococcus pneumoniae (2007), J. Bacteriol., 189, 4168-4179.
[Fiuza 2008] Fiuza, M.; Canova, M.J.; Zanella-Cleon, I.; Becchi, M.; Cozzone, A.J.; Mateos, L.M.; Kremer, L.; Gil, J.A.; Molle, V. From the characterization of the four serine/threonine protein kinases (PknA/B/G/L) of Corynebacterium glutamicum toward the role of PknA and PknB in cell division (2008), J. Biol. Chem., 283, 18099-18112.
[Srinivasan 2012] Srinivasan, V.; Vaidyanathan, V.; Mondal, A.; Venkataramaiah, M.; Rajamohan, G. Functional characterization of a novel Mn2+ dependent protein serine/threonine kinase KpnK, produced by Klebsiella pneumoniae strain MGH78578 (2012), FEBS Lett., 586, 3778-3786.
[Shakir 2010] Shakir, S.; Bryant, K.; Larabee, J.; Hamm, E.; Lovchik, J.; Lyons, C.; Ballard, J. Regulatory interactions of a virulence-associated serine/threonine phosphatase-kinase pair in Bacillus anthracis (2010), J. Bacteriol., 192, 400-409.
[Zorina 2014a] Zorina, A.; Bedbenov, V.; Novikova, G.; Panichkin, V.; Los, D. Involvement of serine/threonine protein kinases in the cold stress response in the cyanobacterium Synechocystis sp. PCC 6803: Functional characterization of SpkE protein kinase (2014), Mol. Biol. (Mosk.), 48, 390-398.
[Bidnenko 2013a] Bidnenko, V.; Shi, L.; Kobir, A.; Ventroux, M.; Pigeonneau, N.; Henry, C.; Trubuil, A.; Noirot-Gros, M.; Mijakovic, I. Bacillus subtilis serine/threonine protein kinase YabT is involved in spore development via phosphorylation of a bacterial recombinase (2013), Mol. Microbiol., 88, 921-935.
[Zorina 2014b] Zorina, A.; Bedbenov, V.; Novikova, G.; Panichkin, V.; Los, D. Involvement of serine/threonine protein kinases in the cold stress response in the cyanobacterium Synechocystis sp. PCC 6803 functional characterization of SpkE protein kinase (2014), Mol. Biol., 48, 390-398 .
[Bidnenko 2013b] Bidnenko, V.; Shi, L.; Kobir, A.; Ventroux, M.; Pigeonneau, N.; Henry, C.; Trubuil, A.; Noirot-Gros, M.; Mijakovic, I. Bacillus subtilis serine/threonine protein kinase YabT is involved in spore development via phosphorylation of a bacterial recombinase (2013), Mol. Microbiol., 88, 921-935 .